SEMA6C: pathway-derived functional interactions
Reactome functional interaction network. Organism: Homo sapiens.

- SEMA6C is acted on by [expression control] EP300.